SB 203580 (part 1 of 3)
Mus musculus, Comparative Toxicogenomics Database, MeSH C093642

SB 203580 results in decreased expression of protein:
- Esr1 (PMID 19340542)
- Pparg (PMID 23603106)
- Retn (PMID 18417718)
- Kitl (PMID 15585325)
- Tnf (PMID 23690655)

SB 203580 results in increased expression of protein:
- Ccn1 (PMID 33423118)
- Cyp1a1 (PMID 18078826)
- Star (PMID 15713539)

SB 203580 results in decreased expression of mRNA:
- Hmox1 (PMID 10874044)
- Mmp9 (PMID 15657063)
- Pparg (PMID 23603106)

SB 203580 results in increased expression of mRNA:
- Cyp1a1 (PMID 18078826)
- Star (PMID 15713539)

SB 203580 results in increased phosphorylation of protein:
- Eif2s1 (PMID 21090173)
- Mapkapk2 (PMID 27270636)

SB 203580 results in decreased activity of protein:
- Mapk14 (PMID 15585325)
- Mmp9 (PMID 15657063)

SB 203580 results in decreased susceptibility to protein modified form:
- Agt (PMID 21289285)

SB 203580 results in increased activity of protein:
- Ahr (PMID 21732638)

SB 203580 results in decreased expression of protein modified form:
- Mapkapk2 (PMID 28329830)

SB 203580 results in increased degradation of mRNA:
- Nos2 (PMID 11518563)

Interactions in context:
- SB 203580 inhibits the reaction [Quercetin results in increased expression of ABCA1 mRNA] (PMID 22711909)
- SB 203580 inhibits the reaction [Quercetin results in increased expression of ABCA1 protein] (PMID 22711909)
- SB 203580 inhibits the reaction [AGT protein modified form results in decreased susceptibility to Acetylcholine] (PMID 21289285)
- SB 203580 inhibits the reaction [AGT protein modified form results in increased expression of ARG1 protein] (PMID 21289285)
- SB 203580 inhibits the reaction [AGT protein modified form results in increased expression of ARG2 protein] (PMID 21289285)
- AHR protein affects the susceptibility to [SB 203580 results in increased expression of CYP1A1] (PMID 21732638)
- [alpha-naphthoflavone binds to and results in decreased activity of AHR protein] results in decreased susceptibility to [SB 203580 results in increased expression of CYP1A1] (PMID 21732638)
- SB 203580 inhibits the reaction [Cadmium Chloride affects the localization of AIFM1 protein] (PMID 18506790)
- SB 203580 inhibits the reaction [2-chloroethyl ethyl sulfide results in increased expression of ALOX5 mRNA] (PMID 20382172)
- SB 203580 inhibits the reaction [(4-(7-chloroquinolin-4-yl)piperazino)(1-phenyl-5-(trifluoromethyl)-1H-pyrazol-4-yl)methanone promotes the reaction [BMP2 protein results in increased expression of ALPL mRNA]] (PMID 25789987)
- SB 203580 inhibits the reaction [[ferrous chloride results in increased abundance of Iron] which results in increased expression of AQP4 protein] (PMID 30914277)
- SB 203580 inhibits the reaction [deoxynivalenol results in increased phosphorylation of ATF1 protein] (PMID 16424113)
- SB 203580 inhibits the reaction [Oxygen deficiency results in increased phosphorylation of ATF1 protein] (PMID 18579531)
- SB 203580 inhibits the reaction [Anisomycin results in increased phosphorylation of ATF2 protein] (PMID 28975372)
- SB 203580 inhibits the reaction [lipopolysaccharide, E. coli O26-B6 affects the localization of ATF2 protein] (PMID 36219321)
- SB 203580 inhibits the reaction [perfluorooctane sulfonic acid results in increased phosphorylation of ATF2 protein] (PMID 27818224)
- SB 203580 inhibits the reaction [Acrylamide results in increased expression of ATF3 protein] (PMID 25531190)
- SB 203580 affects the reaction [[NFE2L2 protein affects the susceptibility to sodium arsenite] affects the reaction [[CSF1R protein co-treated with TNFSF11 protein] affects the expression of ATP6V0D2 mRNA]] (PMID 30742845)
- [SB 203580 co-treated with CSF1R protein co-treated with TNFSF11 protein] results in decreased expression of ATP6V0D2 mRNA (PMID 30742845)
- [SB 203580 co-treated with sodium arsenite co-treated with CSF1R protein co-treated with TNFSF11 protein] results in decreased expression of ATP6V0D2 mRNA (PMID 30742845)
- SB 203580 inhibits the reaction [[sodium arsenite co-treated with CSF1R protein co-treated with TNFSF11 protein] results in increased expression of ATP6V0D2 mRNA] (PMID 30742845)
- SB 203580 inhibits the reaction [Cadmium results in decreased activity of BACH1 protein] (PMID 14504288)
- SB 203580 inhibits the reaction [chloroacetic acid results in increased expression of BAX mRNA] (PMID 23103613)
- SB 203580 inhibits the reaction [[Nitroprusside results in increased abundance of Nitric Oxide] which affects the localization of BAX protein] (PMID 22878015)
- SB 203580 inhibits the reaction [chloroacetic acid results in decreased expression of BCL2 mRNA] (PMID 23103613)
- SB 203580 inhibits the reaction [Sodium Glutamate results in increased expression of BCL2 mRNA] (PMID 16782274)
- SB 203580 inhibits the reaction [[1-methylanthracene co-treated with fluoranthene] results in increased expression of BCL3 mRNA] (PMID 28329830)
- SB 203580 inhibits the reaction [(4-(7-chloroquinolin-4-yl)piperazino)(1-phenyl-5-(trifluoromethyl)-1H-pyrazol-4-yl)methanone promotes the reaction [BMP2 protein results in increased expression of BMP2 mRNA]] (PMID 25789987, 25789987)
- SB 203580 inhibits the reaction [(4-(7-chloroquinolin-4-yl)piperazino)(1-phenyl-5-(trifluoromethyl)-1H-pyrazol-4-yl)methanone promotes the reaction [BMP2 protein results in increased expression of BMP6 mRNA]] (PMID 25789987)
- SB 203580 inhibits the reaction [(4-(7-chloroquinolin-4-yl)piperazino)(1-phenyl-5-(trifluoromethyl)-1H-pyrazol-4-yl)methanone promotes the reaction [BMP2 protein results in increased expression of BMP7 mRNA]] (PMID 25789987)
- SB 203580 inhibits the reaction [5-Methoxypsoralen results in increased expression of BMP2 mRNA] (PMID 17980360)
- SB 203580 inhibits the reaction [imperatorin results in increased expression of BMP2 mRNA] (PMID 17980360)
- SB 203580 inhibits the reaction [chloroacetic acid results in increased activity of CASP3 protein] (PMID 23103613)
- SB 203580 inhibits the reaction [deoxynivalenol results in increased activity of CASP3 protein] (PMID 15976193)
- SB 203580 inhibits the reaction [[GMFB protein co-treated with Hydrogen Peroxide] results in increased activity of CASP3 protein] (PMID 12791701)
- SB 203580 inhibits the reaction [Mercuric Chloride results in increased activity of CASP3 protein] (PMID 15050407)
- SB 203580 inhibits the reaction [Methylmercury Compounds results in increased activity of CASP3 protein] (PMID 21549813)
- SB 203580 inhibits the reaction [Morphine results in increased activity of CASP3 protein] (PMID 20600172)
- SB 203580 inhibits the reaction [[Nitroprusside results in increased abundance of Nitric Oxide] which results in increased activity of CASP3 protein] (PMID 22878015)
- SB 203580 inhibits the reaction [tetrabromobisphenol A results in increased cleavage of and results in increased activity of CASP3 protein] (PMID 39586487)
- SB 203580 inhibits the reaction [Uranyl Nitrate results in increased activity of CASP3 protein] (PMID 26529667)
- SB 203580 inhibits the reaction [chloroacetic acid results in increased activity of CASP7 protein] (PMID 23103613)
- SB 203580 inhibits the reaction [tetrabromobisphenol A results in increased cleavage of CASP7 protein] (PMID 39586487)
- SB 203580 inhibits the reaction [2-chloroethyl ethyl sulfide results in increased expression of CAV1 mRNA] (PMID 21457723)
- SB 203580 inhibits the reaction [2-chloroethyl ethyl sulfide results in increased expression of CAV1 protein] (PMID 21457723)
- SB 203580 inhibits the reaction [Hydrogen Peroxide results in increased expression of CAV1 protein] (PMID 17108117)
- [SB 203580 results in decreased activity of MAPK14 protein] inhibits the reaction [[octanoic acid co-treated with Dexamethasone] results in increased expression of CAV1 protein] (PMID 14984747)
- SB 203580 inhibits the reaction [TNF protein results in increased expression of CCL11 protein] (PMID 23707484)
- SB 203580 inhibits the reaction [[1-methylanthracene co-treated with fluoranthene] results in increased expression of CCL2 mRNA] (PMID 28329830)
- SB 203580 inhibits the reaction [Lipopolysaccharides results in increased expression of CCL2 mRNA] (PMID 20712904)
- SB 203580 inhibits the reaction [[1-methylanthracene co-treated with fluoranthene] results in increased expression of CCL7 mRNA] (PMID 28329830)
- [sclareol co-treated with SB 203580] results in increased expression of CCN1 protein (PMID 33423118)
- SB 203580 inhibits the reaction [[1-methylanthracene co-treated with fluoranthene] results in increased expression of CCR7 mRNA] (PMID 28329830)
- SB 203580 inhibits the reaction [sodium arsenite results in decreased activity of CDK2 protein] (PMID 11807808)
- SB 203580 inhibits the reaction [Resveratrol results in decreased expression of CDK5R1 mRNA] (PMID 21736731)
- SB 203580 inhibits the reaction [[1-methylanthracene co-treated with fluoranthene] results in increased expression of CDKN1A mRNA] (PMID 28329830)
- SB 203580 inhibits the reaction [Hydrogen Peroxide results in increased expression of CDKN1A protein] (PMID 17108117)
- SB 203580 inhibits the reaction [Methylcholanthrene results in increased expression of CDKN1A mRNA] (PMID 15882963)
- SB 203580 inhibits the reaction [sodium arsenite results in increased expression of CDKN1A protein] (PMID 11807808)
- SB 203580 inhibits the reaction [bakuchiol results in increased expression of CDON protein] (PMID 26902638)
- [SB 203580 co-treated with Dextran Sulfate] results in decreased expression of CLDN1 protein (PMID 27920472)
- SB 203580 inhibits the reaction [perfluorooctane sulfonic acid results in decreased expression of CLDN11 protein] (PMID 23761298)
- SB 203580 inhibits the reaction [Dextran Sulfate results in increased expression of CNR1 protein] (PMID 27920472)
- SB 203580 inhibits the reaction [Dextran Sulfate results in increased expression of CNR2 protein] (PMID 27920472)
- SB 203580 inhibits the reaction [CP protein results in increased abundance of Nitrites] (PMID 17727827)
- [N-(2-(4-bromocinnamylamino)ethyl)-5-isoquinolinesulfonamide co-treated with SB 203580] inhibits the reaction [perfluorooctane sulfonic acid inhibits the reaction [[CRTC2 protein binds to CREB1 protein modified form] which binds to STAR promoter]] (PMID 33359577)
- [N-(2-(4-bromocinnamylamino)ethyl)-5-isoquinolinesulfonamide co-treated with SB 203580] inhibits the reaction [perfluorooctane sulfonic acid results in increased phosphorylation of CREB1 protein] (PMID 33359577)
- SB 203580 inhibits the reaction [deoxynivalenol results in increased phosphorylation of CREB1 protein] (PMID 16424113)
- SB 203580 inhibits the reaction [perfluorooctane sulfonic acid inhibits the reaction [[CRTC2 protein binds to CREB1 protein modified form] which binds to STAR promoter]] (PMID 33359577)
- SB 203580 inhibits the reaction [perfluorooctane sulfonic acid results in increased phosphorylation of CREB1 protein] (PMID 33359577)
- [N-(2-(4-bromocinnamylamino)ethyl)-5-isoquinolinesulfonamide co-treated with SB 203580] inhibits the reaction [perfluorooctane sulfonic acid results in decreased expression of CRTC2 protein] (PMID 33359577)
- SB 203580 inhibits the reaction [perfluorooctane sulfonic acid results in decreased expression of CRTC2 protein] (PMID 33359577)
- SB 203580 affects the reaction [[NFE2L2 protein affects the susceptibility to sodium arsenite] affects the reaction [[CSF1R protein co-treated with TNFSF11 protein] affects the expression of CTSK mRNA]] (PMID 30742845)
- [SB 203580 co-treated with CSF1R protein co-treated with TNFSF11 protein] results in decreased expression of CTSK mRNA (PMID 30742845)
- [SB 203580 co-treated with sodium arsenite co-treated with CSF1R protein co-treated with TNFSF11 protein] results in decreased expression of CTSK mRNA (PMID 30742845)
- SB 203580 inhibits the reaction [[sodium arsenite co-treated with CSF1R protein co-treated with TNFSF11 protein] results in increased expression of CTSK mRNA] (PMID 30742845)
- SB 203580 inhibits the reaction [endotoxin, Escherichia coli results in increased expression of CXCL2 protein] (PMID 16919916)
- SB 203580 inhibits the reaction [lipopolysaccharide, Escherichia coli O111 B4 results in increased secretion of CXCL2 protein] (PMID 21507677)
- SB 203580 inhibits the reaction [Paraquat promotes the reaction [endotoxin, Escherichia coli results in increased expression of CXCL2 protein]] (PMID 16919916)
- SB 203580 inhibits the reaction [Paraquat results in increased expression of CXCL2 protein] (PMID 16919916)
- SB 203580 inhibits the reaction [Ethanol results in increased expression of CYBA mRNA] (PMID 23978445)
- SB 203580 inhibits the reaction [Ethanol results in increased expression of CYBB mRNA] (PMID 23978445)
- Dactinomycin inhibits the reaction [SB 203580 results in increased expression of CYP1A1 mRNA] (PMID 21732638)
- SB 203580 inhibits the reaction [Tetrachlorodibenzodioxin results in increased expression of CYP1A1] (PMID 21732638)
- SB 203580 inhibits the reaction [Tetrachlorodibenzodioxin results in increased expression of CYP1A1 mRNA] (PMID 18078826)
- SB 203580 inhibits the reaction [Tetrachlorodibenzodioxin results in increased expression of CYP1A1 protein] (PMID 18078826)
- SB 203580 results in increased expression of and results in increased activity of CYP1A1 protein (PMID 21732638)
- SB 203580 inhibits the reaction [Cadmium Chloride affects the localization of DAXX protein] (PMID 12508112)
- SB 203580 inhibits the reaction [alpha-naphthoflavone results in increased expression of DDIT3 protein] (PMID 30508555)
- SB 203580 inhibits the reaction [tetrabromobisphenol A results in increased expression of DDIT3 protein] (PMID 39586487)
- SB 203580 inhibits the reaction [[1-methylanthracene co-treated with fluoranthene] results in increased expression of DDIT4 mRNA] (PMID 28329830)
- SB 203580 inhibits the reaction [[1-methylanthracene co-treated with fluoranthene] results in increased expression of DNAJB9 mRNA] (PMID 28329830)
- SB 203580 inhibits the reaction [arsenite results in increased expression of DUSP1 mRNA] (PMID 11689710)
- SB 203580 inhibits the reaction [[1-methylanthracene co-treated with fluoranthene] results in increased expression of DUSP5 mRNA] (PMID 28329830)
- SB 203580 inhibits the reaction [Anisomycin results in increased expression of EGR1 mRNA] (PMID 9671412)
- SB 203580 inhibits the reaction [Lipopolysaccharides results in increased expression of EGR1 mRNA] (PMID 22046279)
- SB 203580 inhibits the reaction [Particulate Matter promotes the reaction [Tobacco Smoke Pollution results in increased expression of EGR1 mRNA]] (PMID 22178768)
- SB 203580 inhibits the reaction [Tobacco Smoke Pollution promotes the reaction [Particulate Matter results in increased expression of EGR1 mRNA]] (PMID 22178768)
- SB 203580 inhibits the reaction [Tobacco Smoke Pollution results in increased expression of EGR1 mRNA] (PMID 22178768)
- SB 203580 promotes the reaction [sodium arsenite results in increased expression of EGR1 mRNA] (PMID 9671412)
- [SB 203580 co-treated with U 0126] inhibits the reaction [Lipopolysaccharides results in increased phosphorylation of EIF4E protein] (PMID 16431125)
- SB 203580 inhibits the reaction [Anisomycin results in increased phosphorylation of EIF4E protein] (PMID 9545260)
- SB 203580 inhibits the reaction [[1-methylanthracene co-treated with fluoranthene] results in increased expression of ENC1 mRNA] (PMID 28329830)
- SB 203580 inhibits the reaction [[1-methylanthracene co-treated with fluoranthene] results in increased expression of ERRFI1 mRNA] (PMID 28329830)
- SB 203580 inhibits the reaction [Estradiol results in increased expression of ESR1 protein] (PMID 19340542)
- SB 203580 inhibits the reaction [Sodium Glutamate results in increased expression of FASL mRNA] (PMID 16782274)
- SB 203580 inhibits the reaction [FGF2 protein results in increased secretion of TNFRSF11B protein] (PMID 25290095)
- SB 203580 inhibits the reaction [FGF23 protein results in increased chemical synthesis of and affects the secretion of Dinoprostone] (PMID 16144964)
- SB 203580 inhibits the reaction [[1-methylanthracene co-treated with fluoranthene] results in increased expression of FGF7 mRNA] (PMID 28329830)
- SB 203580 inhibits the reaction [icariin results in increased expression of FOS protein] (PMID 18423597)
- SB 203580 inhibits the reaction [[1-methylanthracene co-treated with fluoranthene] results in increased expression of FOSL1 mRNA] (PMID 28329830)
- SB 203580 inhibits the reaction [Cadmium results in increased expression of GALNT3 mRNA] (PMID 24614234)
- SB 203580 inhibits the reaction [Lipopolysaccharides affects the localization of and results in increased activity of GATA2 protein] (PMID 23940812)
- SB 203580 inhibits the reaction [2',4'-dihydroxy-6'-methoxy-3',5'-dimethylchalcone results in increased expression of GCLC mRNA] (PMID 31029725)
- SB 203580 inhibits the reaction [perfluorooctane sulfonic acid results in decreased expression of and results in decreased phosphorylation of GJA1 protein] (PMID 23761298)
- SB 203580 inhibits the reaction [perfluorooctane sulfonic acid results in decreased expression of GJA1 protein] (PMID 27818224)
- SB 203580 inhibits the reaction [Resveratrol results in increased expression of GJA1 protein] (PMID 24449132)
- SB 203580 inhibits the reaction [1-methylanthracene affects the expression of and affects the activity of GJB1 protein] (PMID 28329830)
- SB 203580 inhibits the reaction [[1-methylanthracene co-treated with fluoranthene] affects the expression of and affects the activity of GJB1 protein] (PMID 28329830)
- SB 203580 inhibits the reaction [fluoranthene affects the expression of and affects the activity of GJB1 protein] (PMID 28329830)
- SB 203580 inhibits the reaction [[GMFB protein co-treated with Hydrogen Peroxide] results in increased abundance of Hydrogen Peroxide] (PMID 12791701)
- SB 203580 inhibits the reaction [Carbon Tetrachloride results in increased activity of GPT protein] (PMID 26218279)
- SB 203580 inhibits the reaction [[1-methylanthracene co-treated with fluoranthene] results in increased expression of HAS2 mRNA] (PMID 28329830)
- SB 203580 inhibits the reaction [[1-methylanthracene co-treated with fluoranthene] results in increased expression of HMGA2 mRNA] (PMID 28329830)
- SB 203580 inhibits the reaction [Silicon Dioxide results in increased expression of HMGB1 protein] (PMID 27616297)
- SB 203580 inhibits the reaction [10-nitro-oleic acid results in increased expression of HMOX1 mRNA] (PMID 24140437)
- SB 203580 inhibits the reaction [10-nitro-oleic acid results in increased expression of HMOX1 protein] (PMID 24140437)
- SB 203580 inhibits the reaction [17-hydroxyjolkinolide B promotes the reaction [Lipopolysaccharides results in increased expression of HMOX1 protein]] (PMID 22080918)
- SB 203580 inhibits the reaction [[1-methylanthracene co-treated with fluoranthene] results in increased expression of HMOX1 mRNA] (PMID 28329830)
- SB 203580 inhibits the reaction [2',4'-dihydroxy-6'-methoxy-3',5'-dimethylchalcone results in increased expression of HMOX1 mRNA] (PMID 31029725)
- SB 203580 inhibits the reaction [4-hydroxy-2-nonenal results in increased expression of HMOX1 mRNA] (PMID 24423726)
- SB 203580 inhibits the reaction [4-hydroxy-2-nonenal results in increased expression of HMOX1 protein] (PMID 24423726)
- SB 203580 inhibits the reaction [Arsenic Trioxide results in increased expression of HMOX1 mRNA] (PMID 22488045)
- SB 203580 inhibits the reaction [Cadmium Chloride results in increased expression of HMOX1 mRNA] (PMID 10874044)
- SB 203580 inhibits the reaction [Copper results in increased expression of HMOX1 mRNA] (PMID 18078826)
- SB 203580 inhibits the reaction [Dieldrin results in increased expression of HMOX1 protein] (PMID 15770161)
- SB 203580 inhibits the reaction [farrerol results in increased expression of HMOX1 protein] (PMID 26111761)
- SB 203580 inhibits the reaction [hydroquinone results in increased expression of HMOX1 protein] (PMID 23290930)
- SB 203580 inhibits the reaction [Lead results in increased expression of HMOX1 mRNA] (PMID 18078826)
- SB 203580 inhibits the reaction [lipoteichoic acid results in increased expression of HMOX1 protein] (PMID 23500011)
- SB 203580 inhibits the reaction [Mercury results in increased expression of HMOX1 mRNA] (PMID 18078826)
- SB 203580 inhibits the reaction [Quercetin analog results in increased expression of HMOX1 mRNA] (PMID 27777014)
- SB 203580 inhibits the reaction [Quercetin results in increased expression of HMOX1 protein] (PMID 16171798)
- SB 203580 inhibits the reaction [[trimethyltin chloride results in increased abundance of trimethyltin] which results in increased expression of HSD11B1 mRNA] (PMID 30993381)
